One subsystem of iSFxv_1172, a genome-scale metabolic model of Shigella flexneri 2002017: 4 reactions and 3 genes.

1. Glyoxalate carboligase, EC 4.1.1.47
   2 Glyoxylate + H+ → 2-Hydroxy-3-oxopropanoate + CO2  (cytosol)
   Genes: gcl

2. Glycolate dehydrogenase (NAD), EC 1.1.1.79, 1.1.1.26, 1.1.1.29
   Glyoxylate + H+ + Nicotinamide adenine dinucleotide - reduced → Glycolate + Nicotinamide adenine dinucleotide  (cytosol)
   Genes: ghrB

3. Glycolate dehydrogenase (NADP), EC 1.1.1.79
   Glyoxylate + H+ + Nicotinamide adenine dinucleotide phosphate - reduced → Glycolate + Nicotinamide adenine dinucleotide phosphate  (cytosol)
   Genes: ghrB

4. Glycerate kinase, EC 2.7.1.31
   ATP + (R)-Glycerate → 3-Phospho-D-glycerate + ADP + H+  (cytosol)
   Genes: garK

Subsystem: Glyoxylate Metabolism